4 reactions in ModelSEED biochemistry, ordered through shared intermediates.

1. rxn01680 | Indole:oxygen 2,3-oxidoreductase (decyclizing) | O2 + indol => 2-Formylaminobenzaldehyde | EC 1.13.11.17
2. rxn46801 | unnamed reaction | H2O + 2-Formylaminobenzaldehyde => Formate + H+ + O-aminobenzaldehyde
3. rxn40981 | unnamed reaction | NADPH + O2 + H+ + O-aminobenzaldehyde => 2 H2O + NADP + 2,1-benzoxazole
4. rxn41550 | unnamed reaction | NADPH + O2 + O-aminobenzaldehyde => H2O + NADP + Anthranilate

These steps belong to the MetaCyc pathway indole degradation to anthranil and anthranilate.
Classes: Aromatic Compound Degradation; Degradation/Utilization/Assimilation